Organism: Homo sapiens
Source: UniProt family, family

Members (6):
IL17A, IL17B, IL17C, IL17D, IL17F, IL25

Category: IL-17